Curated chemical-gene interactions, Comparative Toxicogenomics Database
Organism: Danio rerio

The compound results in increased expression of mRNA:
- hspb11 (PMID 27029555)

Effects on cell and tissue processes:
- the compound results in decreased muscle structure development, in Embryonic Structures (PMID 27029555)

Compound: 4-chlorophenol (MeSH C029107)
